Reaction: pseudotropine = Calystegin A3
Not balanced or not checked.
Compounds:
- pseudotropine (MNXM733337; chebi:57493), C8H16NO, charge 1, SMILES C[NH+]1[C@@H]2CC[C@H]1C[C@H](O)C2
- Calystegin A3 (MNXM740768; chebi:3336), C7H13NO3, charge 0, SMILES O[C@@H]1CC2CCC(O)(N2)[C@@H]1O

The same reaction in each source database:
- ModelSEED: Pseudotropine = Calystegin A3

Names: R06737

Source identifiers: ModelSEED rxn04568
MetaNetX MNXR149670
